Pathway: biotin biosynthesis
Organism: Aliivibrio salmonicida (strain LFI1238) (Vibrio salmonicida (strain LFI1238))

Class: Cofactor biosynthesis

Member: 8-amino-7-oxononanoate synthase, gene bioF (VSAL_II0859), UniProt B6ESC6, EC 2.3.1.47
  6-carboxyhexanoyl-[ACP] + L-alanine + H(+) = (8S)-8-amino-7-oxononanoate + holo-[ACP] + CO2 [RHEA:42288]
  Cofactors: pyridoxal 5'-phosphate
  Function: Catalyzes the decarboxylative condensation of pimeloyl-[acyl-carrier protein] and L-alanine to produce 8-amino-7-oxononanoate (AON), [acyl-carrier protein], and carbon dioxide.
  Evidence for the pathway: by sequence model
Member: Pimeloyl-[acyl-carrier protein] methyl ester esterase, gene bioH (VSAL_I0199), UniProt B6EPQ0, EC 3.1.1.85
  6-carboxyhexanoyl-[ACP] methyl ester + H2O = 6-carboxyhexanoyl-[ACP] + methanol + H(+) [RHEA:42700]
  Location: Cytoplasm
  Evidence for the pathway: by sequence model

Sub-pathway: biotin from 7,8-diaminononanoate
Step 1 of 2: ATP-dependent dethiobiotin synthetase BioD, gene bioD (VSAL_II0857), UniProt B6ESC4, EC 6.3.3.3
  (7R,8S)-7,8-diammoniononanoate + CO2 + ATP = (4R,5S)-dethiobiotin + ADP + phosphate + 3 H(+) [RHEA:15805]
  Cofactors: Mg(2+)
  Location: Cytoplasm
  Evidence for the pathway: by sequence model
Step 2 of 2: Biotin synthase, gene bioB (VSAL_II0860), UniProt B6ESC7, EC 2.8.1.6
  (4R,5S)-dethiobiotin + (sulfur carrier)-SH + 2 reduced [2Fe-2S]-[ferredoxin] + 2 S-adenosyl-L-methionine = (sulfur carrier)-H + biotin + 2 5'-deoxyadenosine + 2 L-methionine + 2 oxidized [2Fe-2S]-[ferredoxin] [RHEA:22060]
  Cofactors: [4Fe-4S] cluster, [2Fe-2S] cluster
  Function: Catalyzes the conversion of dethiobiotin (DTB) to biotin by the insertion of a sulfur atom into dethiobiotin via a radical-based mechanism.
  Evidence for the pathway: by sequence model
